sodium sulfide
Rattus norvegicus, Comparative Toxicogenomics Database, MeSH C033479

Interactions in context:
- [sodium sulfide results in increased abundance of Hydrogen Sulfide] inhibits the reaction [Paraquat results in decreased expression of and results in decreased activity of IDH2 protein] (PMID 32064027)
- [[sodium sulfide results in increased abundance of Hydrogen Sulfide] which co-treated with Paraquat] results in decreased expression of IDH2 protein (PMID 32064027)
- sodium sulfide inhibits the reaction [cobaltous chloride results in increased secretion of IL6 protein] (PMID 23624824)
- NFE2L2 protein affects the reaction [[sodium sulfide results in increased abundance of Hydrogen Sulfide] inhibits the reaction [Paraquat results in decreased expression of SIRT3 protein]] (PMID 32064027)
- [sodium sulfide results in increased abundance of Hydrogen Sulfide] inhibits the reaction [Paraquat results in decreased expression of SIRT3 protein] (PMID 32064027)

Effects on cell and tissue processes:
- [sodium sulfide results in increased abundance of Hydrogen Sulfide] inhibits the reaction [[Paraquat results in decreased protein sulfhydration] which affects the metabolism of KEAP1 protein], in Hepatocytes (PMID 32064027)
- [sodium sulfide results in increased abundance of Hydrogen Sulfide] inhibits the reaction [[Paraquat results in decreased protein sulfhydration] which affects the metabolism of SIRT3 protein], in Hepatocytes (PMID 32064027)
- [sodium sulfide results in increased abundance of Hydrogen Sulfide] which results in increased protein sulfhydration, in Hepatocytes (PMID 32064027)
- [[sodium sulfide results in increased abundance of Hydrogen Sulfide] which results in increased protein sulfhydration] which affects the metabolism of KEAP1 protein, in Hepatocytes (PMID 32064027)
- [[sodium sulfide results in increased abundance of Hydrogen Sulfide] which results in increased protein sulfhydration] which affects the metabolism of SIRT3 protein, in Hepatocytes (PMID 32064027)
